MNXR201910: reaction in the MetaNetX namespace

Reaction: D-ornithine [side 1] + L-ornithine [side 2] = D-ornithine [side 2] + L-ornithine [side 1]
Mass and charge balanced. Transport between compartments.

The same reaction in each source database:
- Rhea 73471: D-ornithine(in) + L-ornithine(out) = D-ornithine(out) + L-ornithine(in)
